# [3H]CGP61594
Type: synthetic organic

Targets:
1. GluN1 [GRIN1] (antagonist, non-selective; human; photoaffinity ligand)
2. GluN2A [GRIN2A] (antagonist, non-selective; human; [3H]CGP61594 is a photoaffinity ligand)
3. GluN2B [GRIN2B] (antagonist, non-selective; human; photoaffinity ligand)
4. GluN2C [GRIN2C] (antagonist, non-selective; human; [3H]CGP61594 is a photoaffinity ligand)
5. GluN2D [GRIN2D] (antagonist, non-selective; human; [3H]CGP61594 is a photoaffinity ligand)